Organism: Stenotrophomonas maltophilia (strain R551-3)

Sub-pathway: 3-deoxy-D-manno-octulosonate from D-ribulose 5-phosphate
Step 2 of 3: 2-dehydro-3-deoxyphosphooctonate aldolase, gene kdsA (Smal_1449), UniProt B4SR83, EC 2.5.1.55
  D-arabinose 5-phosphate + phosphoenolpyruvate + H2O = 3-deoxy-alpha-D-manno-2-octulosonate-8-phosphate + phosphate [RHEA:14053]
  Location: Cytoplasm
  Evidence for the pathway: by sequence model

Pathway: 3-deoxy-D-manno-octulosonate biosynthesis (carbohydrate biosynthesis) in Stenotrophomonas maltophilia (strain R551-3).
